Pathway figure: Immunomodulatory effects and mechanisms of distraction osteogenesis
Paper: Immunomodulatory effects and mechanisms of distraction osteogenesis. Shude Yang, et al. Int J Oral Sci. 2022;14:4. PMC8784536, F2
Candidate Homo sapiens genes, from OCR of the figure and alias matching: SMAD7, SMAD3, SMAD4
Candidate Mus musculus genes, from OCR of the figure and alias matching: Smad7, Smad3, Smad4, Smad2, Smad6

Caption: Immune-related biological processes during the distraction period of DO. Relationship between immune cells, cytokines, and inflammation-related signal pathways in the distraction period of DO. Macrophages are polarized under stretch stimulation, thereby transforming from M1 to M2 phenotype, releasing the anti-inflammatory cytokines IL-10 and TGF-β, plus TGF-β that is secreted by osteoblasts and other precursor cells together regulate immunosuppressive microenvironment and promote the proliferation of osteoblasts. Simultaneously, the activation of YAP in macrophages promotes the secretion of BMP by macrophages. Then, BMP will take over the role of TGF-β to continuallypromote the proliferation of osteogenic precursor cells, leading to an effective differentiation into osteocytes. The role of BMP is achieved via the Smad signaling pathway. Moreover, BMP can activate the MAPK kinase TAK1 to activate the MAPK-related signaling pathways, leading to a higher secretion of IL-6 in osteoblasts. IL-6 will promote the recruitment and osteogenic differentiation of osteoblast-related cells. Osteoclasts are also active during the distraction period. That is, they participate in the absorption of cartilage callus and the remodeling of new bones on both sides of the distraction gap. The expression of RANKL secreted by osteoblasts and osteocytes increases during the distraction period, and RANKL combines with RANK on osteoclast-related cells to promote the differentiation and activation of osteoclasts. Simultaneously, OPG expression is also upregulated, thereby inhibiting RANKL and regulating balance in bone resorption
